Type: chemical
Organism: Homo sapiens

Targets:
[this chemical] down-regulates the activity of PTPN11 by chemical inhibition. PMID 16717135
[this chemical] down-regulates the activity of PTPN6 by chemical inhibition. PMID 20337577

Regulator: 8-oxo-7-[(6-sulfo-2-naphthalenyl)hydrazinylidene]-5-quinolinesulfonic acid
Identifier: CHEBI:95064